Curated chemical-gene interactions, Comparative Toxicogenomics Database
Organism: Homo sapiens

The compound results in increased expression of mRNA:
- BCL2L11 (PMID 35530161)

The compound results in increased expression of protein:
- BCL2L11 (PMID 35530161)

The compound results in increased cleavage of protein:
- CASP3 (PMID 35530161)

The compound affects the localization of protein:
- FOXO3 (PMID 35530161)

The compound results in decreased activity of protein:
- PFKL (PMID 35530161)

The compound results in decreased phosphorylation of protein:
- RPS6KB1 (PMID 35530161)

Interactions in context:
- dorsomorphin inhibits the reaction [the compound results in increased expression of BCL2L11 mRNA] (PMID 35530161)
- the compound promotes the reaction [FOXO3A protein binds to BCL2L11 promoter] (PMID 35530161)
- PFKL protein affects the reaction [the compound results in increased expression of BCL2L11 mRNA] (PMID 35530161)
- PFKL protein affects the reaction [the compound results in increased expression of BCL2L11 protein] (PMID 35530161)
- dorsomorphin inhibits the reaction [the compound results in increased cleavage of CASP3 protein] (PMID 35530161)
- PFKL protein affects the reaction [the compound results in increased cleavage of CASP3 protein] (PMID 35530161)
- dorsomorphin inhibits the reaction [the compound affects the localization of FOXO3A protein] (PMID 35530161)
- PFKL protein affects the reaction [the compound affects the localization of FOXO3A protein] (PMID 35530161)
- the compound binds to and results in decreased activity of PFKL protein (PMID 35530161)
- PFKL protein results in increased susceptibility to the compound (PMID 35530161)

Effects on cell and tissue processes:
- dorsomorphin inhibits the reaction [the compound results in increased apoptotic process], in Esophagus, Cell Line, Tumor (PMID 35530161)
- FOXO3A protein affects the reaction [the compound results in increased apoptotic process], in Esophagus, Cell Line, Tumor (PMID 35530161)
- the compound results in increased apoptotic process, in Esophagus, Cell Line, Tumor (PMID 35530161)
- PFKL protein promotes the reaction [the compound results in increased apoptotic process], in Esophagus, Cell Line, Tumor (PMID 35530161)
- the compound affects ATP metabolic process, in Esophagus, Cell Line, Tumor (PMID 35530161)
- [the compound affects ATP metabolic process] which results in decreased abundance of Adenosine Triphosphate, in Esophagus, Cell Line, Tumor (PMID 35530161)
- the compound results in decreased cell growth, in Esophagus, Cell Line, Tumor (PMID 35530161)
- the compound results in decreased cell growth, in Esophagus, Tumor Cells, Cultured (PMID 35530161)
- the compound results in decreased cell population proliferation, in Esophagus, Cell Line, Tumor (PMID 35530161)
- the compound results in decreased cell population proliferation, in HCT116 Cells (PMID 35530161)
- the compound results in decreased cell population proliferation, in Hep G2 Cells (PMID 35530161)
- the compound results in decreased cell population proliferation, in Liver, Cell Line, Tumor (PMID 35530161)
- the compound results in decreased cell population proliferation, in HT29 Cells (PMID 35530161)
- the compound results in decreased cell population proliferation, in Esophagus, Tumor Cells, Cultured (PMID 35530161)
- PFKL protein affects the reaction [the compound results in decreased cell population proliferation], in Esophagus, Cell Line, Tumor (PMID 35530161)
- dorsomorphin inhibits the reaction [the compound results in decreased cellular metabolic process], in Esophagus, Cell Line, Tumor (PMID 35530161)
- FOXO3A protein affects the reaction [the compound results in decreased cellular metabolic process], in Esophagus, Cell Line, Tumor (PMID 35530161)
- fructose-1,6-diphosphate inhibits the reaction [the compound results in decreased cellular metabolic process], in Esophagus, Cell Line, Tumor (PMID 35530161)
- the compound results in decreased cellular metabolic process, in Esophagus, Cell Line, Tumor (PMID 35530161)
- the compound results in decreased cellular metabolic process, in HCT116 Cells (PMID 35530161)
- the compound results in decreased cellular metabolic process, in Hep G2 Cells (PMID 35530161)
- the compound results in decreased cellular metabolic process, in Liver, Cell Line, Tumor (PMID 35530161)
- the compound results in decreased cellular metabolic process, in HT29 Cells (PMID 35530161)
- PFKL protein affects the reaction [the compound results in decreased cellular metabolic process], in Esophagus, Cell Line, Tumor (PMID 35530161)
- PFKL protein promotes the reaction [the compound results in decreased cellular metabolic process], in Esophagus, Cell Line, Tumor (PMID 35530161)
- the compound affects fructose 1,6-bisphosphate metabolic process, in Esophagus, Cell Line, Tumor (PMID 35530161)
- the compound affects fructose 1,6-bisphosphate metabolic process, in Esophagus, Tumor Cells, Cultured (PMID 35530161)
- [the compound affects fructose 1,6-bisphosphate metabolic process] which results in decreased abundance of fructose-1,6-diphosphate, in Esophagus, Cell Line, Tumor (PMID 35530161)
- [the compound affects fructose 1,6-bisphosphate metabolic process] which results in decreased abundance of fructose-1,6-diphosphate, in Esophagus, Tumor Cells, Cultured (PMID 35530161)
- the compound affects glucose metabolic process, in Esophagus, Cell Line, Tumor (PMID 35530161)
- [the compound affects glucose metabolic process] which results in decreased abundance of Glucose, in Esophagus, Cell Line, Tumor (PMID 35530161)
- PFKL protein affects the reaction [[the compound affects glucose metabolic process] which results in decreased abundance of Glucose], in Esophagus, Cell Line, Tumor (PMID 35530161)
- the compound results in decreased glycolytic process, in Esophagus, Cell Line, Tumor (PMID 35530161)
- the compound results in decreased glycolytic process, in Esophagus, Tumor Cells, Cultured (PMID 35530161)
- [the compound results in decreased glycolytic process] which results in decreased abundance of fructose-1,6-diphosphate, in Esophagus, Cell Line, Tumor (PMID 35530161)
- [the compound results in decreased glycolytic process] which results in decreased abundance of fructose-1,6-diphosphate, in Esophagus, Tumor Cells, Cultured (PMID 35530161)
- PFKL protein affects the reaction [the compound results in decreased glycolytic process], in Esophagus, Cell Line, Tumor (PMID 35530161)
- the compound affects lactate metabolic process, in Esophagus, Cell Line, Tumor (PMID 35530161)
- [the compound affects lactate metabolic process] which results in decreased abundance of Lactic Acid, in Esophagus, Cell Line, Tumor (PMID 35530161)
- PFKL protein affects the reaction [[the compound affects lactate metabolic process] which results in decreased abundance of Lactic Acid], in Esophagus, Cell Line, Tumor (PMID 35530161)
- dorsomorphin inhibits the reaction [[the compound affects protein import into nucleus] which results in increased import of FOXO3A protein], in Esophagus, Cell Line, Tumor, Cell Nucleus (PMID 35530161)
- the compound affects protein import into nucleus, in Esophagus, Cell Line, Tumor, Cell Nucleus (PMID 35530161)
- [the compound affects protein import into nucleus] which results in increased import of FOXO3A protein, in Esophagus, Cell Line, Tumor, Cell Nucleus (PMID 35530161)
- PFKL protein affects the reaction [[the compound affects protein import into nucleus] which results in increased import of FOXO3A protein], in Esophagus, Cell Line, Tumor, Cell Nucleus (PMID 35530161)

Compound: Penfluridol (MeSH D010395)
